Pathway figure: Interplay between hypoxia, RNA methylation, and HPV in head and neck squamous cell carcinomas: drivers of oncogenesis and resistance to therapy
Paper: Interplay between hypoxia, RNA methylation, and HPV in head and neck squamous cell carcinomas: drivers of oncogenesis and resistance to therapy. Marcel Mohr, et al. EXCLI J. 2025;24(NA). PMC12853029, F2
Possible Homo sapiens genes, matched automatically to the figure's text: PIK3CA, TP53, NOTCH1, HRAS, CDKN2A

Caption: Molecular pathways in HPV-negative and HPV-positive HNSCC. In HPV-negative HNSCC (top panel), chronic exposure to carcinogens such as tobacco and alcohol leads to the accumulation of somatic mutations in key oncogenes (PIK3CA, HRAS) and tumor suppressor genes (TP53, CDKN2A, NOTCH1). These genetic alterations disrupt normal cellular regulation by inhibiting apoptosis, promoting cell cycle progression, and enhancing proliferation, ultimately resulting in malignant transformation of epithelial cells. In contrast, HPV-positive HNSCC (bottom panel) is driven by infection with high-risk HPV (e.g., HPV-16/18). Following viral entry into epithelial cells, the HPV genome integrates into the host DNA or persists as episomal DNA, leading to the expression of viral oncoproteins E6 and E7. E6 promotes proteasomal degradation of the tumor suppressor p53. E7 protein inactivates pRB, releasing E2F transcription factors and triggering unregulated transcription and uncontrolled cell cycle progression, driving tumorigenesis
